Reaction: Cholic acid-24glucuronide, CA-24G (MNXM1092638) [side 1] = Cholic acid-24glucuronide, CA-24G (MNXM1092638) [side 2]
Mass and charge balanced. Transport between compartments.
Compounds:
- Cholic acid-24glucuronide, CA-24G (MNXM1092638; biggM:ca24g)

The same reaction in each source database:
- BiGG: Cholic acid-24glucuronide, CA-24G [endoplasmic reticulum] = Cholic acid-24glucuronide, CA-24G [cytosol]
- BiGG: Cholic acid-24glucuronide, CA-24G [model boundary] = Cholic acid-24glucuronide, CA-24G [cytosol]
- BiGG: Cholic acid-24glucuronide, CA-24G [model boundary] = Cholic acid-24glucuronide, CA-24G [extracellular]

Names: Glucuronidated Compound Transport (CA-24G); DM ca24g(c); EX ca24g(e)

Source identifiers: BiGG CA24Gtr, BiGG DM_ca24g_c, BiGG EX_ca24g_e
MetaNetX MNXR155015
